Organism: Corynebacterium kroppenstedtii (strain DSM 44385 / JCM 11950 / CIP 105744 / CCUG 35717)

Sub-pathway: AMP from ADP
Step 1 of 1: Adenylate kinase, gene adk (ckrop_1789), UniProt C4LL05, EC 2.7.4.3
  AMP + ATP = 2 ADP [RHEA:12973]
  Location: Cytoplasm
  Function: Catalyzes the reversible transfer of the terminal phosphate group between ATP and AMP. Plays an important role in cellular energy homeostasis and in adenine nucleotide metabolism.
  Evidence for the pathway: by sequence model

Sub-pathway: AMP from adenine
Step 1 of 1: Adenine phosphoribosyltransferase, gene apt (ckrop_1024), UniProt C4LIX2, EC 2.4.2.7
  AMP + diphosphate = 5-phospho-alpha-D-ribose 1-diphosphate + adenine [RHEA:16609]
  Location: Cytoplasm
  Evidence for the pathway: by sequence model

Pathway: AMP biosynthesis via salvage pathway (purine metabolism) in Corynebacterium kroppenstedtii (strain DSM 44385 / JCM 11950 / CIP 105744 / CCUG 35717).
